NAB2: pathway-derived functional interactions
Reactome functional interaction network. Organism: Homo sapiens.

- NAB2 inhibits (-) and is acted on by [activation, expression control, inhibition, same complex, shared input] EGR1.
- NAB2 inhibits (-) and is acted on by [activation, inhibition] CREB1, SRF.
- NAB2 is acted on by [activation, same complex, shared input] EGR2.
- NAB2 is functionally linked, without direction, to [same complex, shared input] CHD4, SOX10.